Compound: N-Ethylhexedrone
KEGG compound C22706
Also called: 2-Ethylamino-1-phenylhexan-1-one

Properties
Formula: C14H21NO
Exact mass: 219.1623
Mol weight: 219.32

Classification
Narcotics and psychotropics in Japan [br08308.html] > Narcotics by Cabinet Order Article 1 (163 substances)

Cross-references
CAS: 802857-66-5
PubChem: 497620061
